NETs formation induced by OAPS and its contribution to placental injury
Immune-mediated mechanisms and maternal-fetal interface dysfunction in obstetric antiphospholipid syndrome. Guangyu Ma, et al. Front Immunol. 2025 Nov 26;16(NA). PMC12689542, F3

Schematic of NETs formation induced by OAPS and its contribution to placental injury. In OAPS, aPL bind to β2GPI on neutrophils and activate them through the TLR4 pathway, with complement activation and KLF2 downregulation further promoting NETs release. Crosstalk between NETs and complement amplifies inflammation and coagulation, while anti-NET antibodies impair NET clearance, prolonging their pathogenic effects. NETs contribute to placental injury through three major mechanisms: (1) promoting microvascular thrombosis and placental underperfusion; (2) inducing trophoblast inflammation and apoptosis while suppressing their migration and invasion, thereby impairing placental development; and (3) driving complement-mediated inflammatory–coagulant amplification loops, which exacerbate placental dysfunction and increase the risk of OAPS-related pregnancy complications. This figure was created with Biorender.com

Automatic matches of the figure's words to Homo sapiens gene names (unchecked): SPINK5, TLR4, KLF2, ACP5, CD40LG, TRAF2, TRRAP, TDRD7, SCYL1
